NTPCR
Organism: Homo sapiens
Identifier: Q9BSD7
Protein name: Cancer-related nucleoside-triphosphatase

Regulation collected from pathway and interaction resources:
- AR (Androgen receptor) regulates transcription of NTPCR [HTRIdb; PMID 20610535]

Intercellular roles and location: intracellular